FRAT1: pathway-derived functional interactions
Reactome functional interaction network. Organism: Homo sapiens.

FRAT1 inhibits (-) [inhibition] AMER1, APC, AXIN1, CSNK1A1, CTNNB1, MAPK3.
FRAT1 inhibits (-) and is acted on by [activation, inhibition, same complex, same reaction, shared input] GSK3B.